A drug

Properties
- Component: Bupleurum root, Pinellia tuber, Scutellaria root, Trichosanthis semen, Jujube, Ginseng, Coptis rhizome, Glycyrrhiza, Ginger

Efficacy
- Analgesic, Antitussive

Name of this drug: Saikanto
KEGG drug D06961

Classification
- Therapeutic category of drugs in Japan > 5  Crude drugs and Chinese medicine formulations > 52  Traditional Chinese medicines > 520  Traditional Chinese medicines > 5200  Traditional Chinese medicines
- Classification of Japanese OTC drugs > Kampo preparations > 78 Kampo formulas (210 formulas)
- Risk category of Japanese OTC drugs > Second-class OTC drugs > TCM formulas > Saikanto
- Traditional Chinese Medicine in Japan > Formulas > Formulas for clearing heat > Formulas for clearing heat
- Traditional Chinese Medicine in Japan > Formulas > Formulas for dampness > Cough suppressant and expectorant formulas

Comment
- Therapeutic category: 5200
- Product: D06961<JP>

Cross-references
- PubChem: 51091303
